selenocystine
Mus musculus, Comparative Toxicogenomics Database, MeSH C009226

Selenocystine results in increased phosphorylation of protein:
- H2ax (PMID 35863474)

Selenocystine results in decreased activity of protein:
- Xpa (PMID 15265038)
